EME1: innate immunity interactions
Curated in InnateDB. Organism: Homo sapiens.

APP physically associates with EME1 (physical association). protein array, PMID 21832049